MNXR150089: phenylacetonitrile aminohydrolase

Reaction: phenylacetonitrile (MNXM2709) + 2 H2O (WATER) = NH4(+) (MNXM729302) + 2-phenylacetate (MNXM737265)
Mass and charge balanced.
EC numbers: 3.5.5.1 (nitrilase)

The same reaction in each source database:
- KEGG R07855 (phenylacetonitrile aminohydrolase): Phenylacetonitrile + 2 H2O <=> Phenylacetic acid + Ammonia
- ModelSEED rxn39880 (phenylacetonitrile aminohydrolase): 2 H2O + Benzyl cyanide = NH3 + Phenylacetic acid
